1,4-alpha-glucan 6-alpha-glucosyltransferase
EC 2.4.1.24
Class: Transferases > Glycosyltransferases > Hexosyltransferases
Systematic name: (1->4)-alpha-D-glucan:(1->4)-alpha-D-glucan(D-glucose) 6-alpha-D-glucosyltransferase
Also called: oligoglucan-branching glycosyltransferase; 1,4-alpha-D-glucan 6-alpha-D-glucosyltransferase; T-enzyme; D-glucosyltransferase; 1,4-alpha-D-glucan:1,4-alpha-D-glucan(D-glucose) 6-alpha-D-glucosyltransferase

## Reaction
* Transfers an alpha-D-glucosyl residue in a (1->4)-alpha-D-glucan to the primary hydroxy group of glucose, free or combined in a (1->4)-alpha-D-glucan

## Orthologs
* 1,4-alpha-glucan 6-alpha-glucosyltransferase (ctsZ, K28819)

## History
* EC 2.4.1.24 created 1965

## References
* Abdullah M and Whelan WJ. Synthesis of alpha-1:6-glucosidic linkages by a transglycosylase from potato. Biochem J 75:12P (1960)
* Barker SA and Carrington TR. Studies of Aspergillus niger. Part II. Transglycosidation by Aspergillus niger. J Chem Soc (Lond) 3588-3593 (1953)
* SAROJA K et al. Transglucosidation in Penicillium chrysogenum Q-176; isolation and identification of the oligosaccharides. Biochem J 60:399-403 (1955) PMID:13239572
